Organism: Mus musculus

Receptors in cell-cell communication lists:
Ppara (Peroxisome proliferator-activated receptor alpha): listed by MEBOCOST; metabolite nuclear receptor
Ppard (Peroxisome proliferator-activated receptor delta): listed by MEBOCOST; metabolite receptor
Pparg (Peroxisome proliferator-activated receptor gamma): listed by MEBOCOST; metabolite nuclear receptor

Ligand: Dehydroepiandrosterone sulfate